Pathogenesis of systemic erythematosus lupus
Neutrophil Extracellular Traps and Its Implications in Inflammation: An Overview. Vidal Delgado-Rizo, et al. Front Immunol. 2017;8:81. PMC5292617, Figure 4

Pathogenesis of systemic erythematosus lupus. (1) Low-density granulocytes (LDGs) undergo apoptosis and release reactive oxygen species (ROS) and autoantigens, thus stimulating formation of neutrophil extracellular traps (NETs) as well as release of both antimicrobial peptides (AMPs) and nucleic acids (DNA, RNA). Nucleic acids and AMPs form complexes capable of binding to high-mobility group box 1 (HMGB1) protein, which can be recognized by toll-like receptors in plasmacytoid dendritic cells (pDCs), which respond by synthesizing interferon alpha (IFN-α), thus promoting formation of NETs and IL-6. Both cytokines induce differentiation of autoantibody-secreting autoreactive B cells, leading to formation of immune complexes that activate the complement system and also are susceptible to be internalized by pDCs through type II Fcγ receptors (FcγRII)-mediated endocytosis. Endosomes associate to toll-like receptors (TLRs)-containing vesicles, which results in activation of pDCs and synthesis of IFN-α, further inducing NETs and tissular inflammation. In addition, necrotic cells-derived DNA–HMGB1 complexes activate B cells resulting in production of autoantibodies and formation of immune complexes that activate pDCs, leading to IFN-α synthesis and thus establishing a positive feedback. (2) Another pathway capable of inducing autoantibodies production is mediated by release of autoantigens from apoptotic cells that undergo secondary necrosis and generate secondary necrotic cells (SNECs); accumulation of such cells in germinal centers of secondary lymphoid organs facilitates presentation of autoantigens by follicular dendritic cells (fDCs) to autoreactive B cells and subsequent formation of immune complexes that lead to persistent inflammatory process that causes tissular injury in SEL patients.

Candidate Homo sapiens genes, from OCR of the figure and alias matching: IFNA1, IL6, SPINK5, HMGB1
